Text mining of the figure suggests these Homo sapiens genes: ADCY5, ADCY10, ADCY9, ADCY4, ADCY1, AIF1, ADCY7, ADCY3, MYRF, ADCY6, ADCY8, ADCY2, SETD1A, UBQLN3

Caption: Intrinsic and extrinsic signals received by the upstream control sequences 1 through 4 (UCS1-4) of the IME1 regulatory region. Nutrient signaling and the transcriptional regulators a1/α2 and Rme1 are essential to maintaining expression patterns of IME1. In diploids, the a1/α2 heterodimer, encoded by the MATa/MATα locus releases Rme1-mediated repression of IME1. In haploid cells, Rme1 promotes the expression of the lncRNA IRT1 from this region. Histone methyltransferases Set1 and Set2 are recruited co-transcriptionally and their respective methyl marks promote HDAC containing complexes Set3C and Rpd3C(L) chromatin association, repressing IME1 expression. Tup1 is also postulated to repress IME1, potentially as a parallel pathway promoting HDAC recruitment, however its precise role is unknown. IME1 expression initiates a transcriptional cascade, including inducing NDT80, which leads to the sporulation-specific gene expression program required for the meiotic divisions and spore formation.
Paper: Choose your own adventure: The role of histone modifications in yeast cell fate. Deepika Jaiswal, et al. J Mol Biol. ;429(13):1946-1957. PMC5395361, F2
Pathway figure: Choose your own adventure: The role of histone modifications in yeast cell fate
